CellML model, repository ModelEngineering/ExplorerSB: A Model For Human Ventricular Tissue - M-cell variant

Publication: PMID 14656705

This variant of the model was created by Penny Noble of Oxford University, and represents the parameters given for the M-cell variant in Ten Tusscher et al. 2004. A stimulus protocol component has been added to the model to allow simulation of trains of action potentials. This file is known to run in OpenCell and COR to recreate the published results. The units have been checked and they are consistent.
ABSTRACT: The experimental and clinical possibilities for studying cardiac arrhythmias in human ventricular myocardium are very limited. Therefore, the use of alternative methods such as computer simulations is of great importance. In this article we introduce a mathematical model of the action potential of human ventricular cells that, while including a high level of electrophysiological detail, is computationally cost-effective enough to be applied in large-scale spatial simulations for the study of reentrant arrhythmias. The model is based on recent experimental data on most of the major ionic currents: the fast sodium, L-type calcium, transient outward, rapid and slow delayed rectifier, and inward rectifier currents. The model includes a basic calcium dynamics, allowing for the realistic modeling of calcium transients, calcium current inactivation, and the contraction staircase. We are able to reproduce human epicardial, endocardial, and M cell action potentials and show that differences can be explained by differences in the transient outward and slow delayed rectifier currents. Our model reproduces the experimentally observed data on action potential duration restitution, which is an important characteristic for reentrant arrhythmias. The conduction velocity restitution of our model is broader than in other models and agrees better with available data. Finally, we model the dynamics of spiral wave rotation in a two-dimensional sheet of human ventricular tissue and show that the spiral wave follows a complex meandering pattern and has a period of 265 ms. We conclude that the proposed model reproduces a variety of electrophysiological behaviors and provides a basis for studies of reentrant arrhythmias in human ventricular tissue.
The original paper reference is cited below:
A model for human ventricular tissue, K.H.W.J. ten Tusscher, D. Noble, P.J. Noble, and A.V. Panfilov, 2004, American Journal of Physiology , 286, H1573-H1589. PubMed ID: 14656705

Component membrane
  values: V = -86.2 millivolt, R = 8.314 joule per mole kelvin, T = 310 kelvin, F = 96.485 coulomb per millimole, Cm = 185 picoF, V_c = 16404 micrometre3, stim_start = 10 millisecond, stim_period = 1000 millisecond, stim_duration = 1 millisecond, stim_amplitude = -52 picoA per picoF
  i_Stim = {stim_amplitude if time - floor(time / stim_period) * stim_period >= stim_start and time - floor(time / stim_period) * stim_period <= stim_start + stim_duration; otherwise 0}
  d(V)/dtime = -(i_K1 + i_to + i_Kr + i_Ks + i_CaL + i_NaK + i_Na + i_b_Na + i_NaCa + i_b_Ca + i_p_K + i_p_Ca + i_Stim)
Component reversal_potentials
  values: P_kna = 0.03
  E_Na = R * T / F * ln(Na_o / Na_i)
  E_K = R * T / F * ln(K_o / K_i)
  E_Ks = R * T / F * ln((K_o + P_kna * Na_o) / (K_i + P_kna * Na_i))
  E_Ca = 0.5 * R * T / F * ln(Ca_o / Ca_i)
Component inward_rectifier_potassium_current
  values: g_K1 = 5.405 nanoS per picoF
  alpha_K1 = 0.1 / (1 + exp(0.06 * (V - E_K - 200)))
  beta_K1 = (3 * exp(0.0002 * (V - E_K + 100)) + 1 * exp(0.1 * (V - E_K - 10))) / (1 + exp((-0.5) * (V - E_K)))
  xK1_inf = alpha_K1 / (alpha_K1 + beta_K1)
  i_K1 = g_K1 * xK1_inf * sqrt(K_o / 5.4) * (V - E_K)
Component rapid_time_dependent_potassium_current
  values: g_Kr = 0.096 nanoS per picoF
  i_Kr = g_Kr * sqrt(K_o / 5.4) * Xr1 * Xr2 * (V - E_K)
Component rapid_time_dependent_potassium_current_Xr1_gate
  values: Xr1 = 0
  xr1_inf = 1 / (1 + exp((-26 - V) / 7))
  alpha_xr1 = 450 / (1 + exp((-45 - V) / 10))
  beta_xr1 = 6 / (1 + exp((V + 30) / 11.5))
  tau_xr1 = 1 * alpha_xr1 * beta_xr1
  d(Xr1)/dtime = (xr1_inf - Xr1) / tau_xr1
Component rapid_time_dependent_potassium_current_Xr2_gate
  values: Xr2 = 1
  xr2_inf = 1 / (1 + exp((V + 88) / 24))
  alpha_xr2 = 3 / (1 + exp((-60 - V) / 20))
  beta_xr2 = 1.12 / (1 + exp((V - 60) / 20))
  tau_xr2 = 1 * alpha_xr2 * beta_xr2
  d(Xr2)/dtime = (xr2_inf - Xr2) / tau_xr2
Component slow_time_dependent_potassium_current
  values: g_Ks = 0.062 nanoS per picoF
  i_Ks = g_Ks * Xs^2 * (V - E_Ks)
Component slow_time_dependent_potassium_current_Xs_gate
  values: Xs = 0
  xs_inf = 1 / (1 + exp((-5 - V) / 14))
  alpha_xs = 1100 / sqrt(1 + exp((-10 - V) / 6))
  beta_xs = 1 / (1 + exp((V - 60) / 20))
  tau_xs = 1 * alpha_xs * beta_xs
  d(Xs)/dtime = (xs_inf - Xs) / tau_xs
Component fast_sodium_current
  values: g_Na = 14.838 nanoS per picoF
  i_Na = g_Na * m^3 * h * j * (V - E_Na)
Component fast_sodium_current_m_gate
  values: m = 0
  m_inf = 1 / (1 + exp((-56.86 - V) / 9.03))^2
  alpha_m = 1 / (1 + exp((-60 - V) / 5))
  beta_m = 0.1 / (1 + exp((V + 35) / 5)) + 0.1 / (1 + exp((V - 50) / 200))
  tau_m = 1 * alpha_m * beta_m
  d(m)/dtime = (m_inf - m) / tau_m
Component fast_sodium_current_h_gate
  values: h = 0.75
  h_inf = 1 / (1 + exp((V + 71.55) / 7.43))^2
  alpha_h = {0.057 * exp((-(V + 80)) / 6.8) if V < -40; otherwise 0}
  beta_h = {2.7 * exp(0.079 * V) + 310000 * exp(0.3485 * V) if V < -40; otherwise 0.77 / (0.13 * (1 + exp((V + 10.66) / (-11.1))))}
  tau_h = 1 / (alpha_h + beta_h)
  d(h)/dtime = (h_inf - h) / tau_h
Component fast_sodium_current_j_gate
  values: j = 0.75
  j_inf = 1 / (1 + exp((V + 71.55) / 7.43))^2
  alpha_j = {((-25428) * exp(0.2444 * V) - 6.948e-06 * exp((-0.04391) * V)) * (V + 37.78) / 1 / (1 + exp(0.311 * (V + 79.23))) if V < -40; otherwise 0}
  beta_j = {0.02424 * exp((-0.01052) * V) / (1 + exp((-0.1378) * (V + 40.14))) if V < -40; otherwise 0.6 * exp(0.057 * V) / (1 + exp((-0.1) * (V + 32)))}
  tau_j = 1 / (alpha_j + beta_j)
  d(j)/dtime = (j_inf - j) / tau_j
Component sodium_background_current
  values: g_bna = 0.00029 nanoS per picoF
  i_b_Na = g_bna * (V - E_Na)
Component L_type_Ca_current
  values: g_CaL = 0.175 litre per farad second
  i_CaL = g_CaL * d * f * fCa * 4 * V * F^2 / (R * T) * (Ca_i * exp(2 * V * F / (R * T)) - 0.341 * Ca_o) / (exp(2 * V * F / (R * T)) - 1)
Component L_type_Ca_current_d_gate
  values: d = 0
  d_inf = 1 / (1 + exp((-5 - V) / 7.5))
  alpha_d = 1.4 / (1 + exp((-35 - V) / 13)) + 0.25
  beta_d = 1.4 / (1 + exp((V + 5) / 5))
  gamma_d = 1 / (1 + exp((50 - V) / 20))
  tau_d = 1 * alpha_d * beta_d + gamma_d
  d(d)/dtime = (d_inf - d) / tau_d
Component L_type_Ca_current_f_gate
  values: f = 1
  f_inf = 1 / (1 + exp((V + 20) / 7))
  tau_f = 1125 * exp((-(V + 27)^2) / 240) + 80 + 165 / (1 + exp((25 - V) / 10))
  d(f)/dtime = (f_inf - f) / tau_f
Component L_type_Ca_current_fCa_gate
  values: fCa = 1
  alpha_fCa = 1 / (1 + (Ca_i / 0.000325)^8)
  beta_fCa = 0.1 / (1 + exp((Ca_i - 0.0005) / 0.0001))
  gama_fCa = 0.2 / (1 + exp((Ca_i - 0.00075) / 0.0008))
  fCa_inf = (alpha_fCa + beta_fCa + gama_fCa + 0.23) / 1.46
  tau_fCa = 2
  d_fCa = (fCa_inf - fCa) / tau_fCa
  d(fCa)/dtime = {0 if fCa_inf > fCa and V > -60; otherwise d_fCa}
Component calcium_background_current
  values: g_bca = 0.000592 nanoS per picoF
  i_b_Ca = g_bca * (V - E_Ca)
Component transient_outward_current
  values: g_to = 0.294 nanoS per picoF
  i_to = g_to * r * s * (V - E_K)
Component transient_outward_current_s_gate
  values: s = 1
  s_inf = 1 / (1 + exp((V + 20) / 5))
  tau_s = 85 * exp((-(V + 45)^2) / 320) + 5 / (1 + exp((V - 20) / 5)) + 3
  d(s)/dtime = (s_inf - s) / tau_s
Component transient_outward_current_r_gate
  values: r = 0
  r_inf = 1 / (1 + exp((20 - V) / 6))
  tau_r = 9.5 * exp((-(V + 40)^2) / 1800) + 0.8
  d(r)/dtime = (r_inf - r) / tau_r
Component sodium_potassium_pump_current
  values: P_NaK = 1.362 picoA per picoF, K_mk = 1 millimolar, K_mNa = 40 millimolar
  i_NaK = P_NaK * K_o / (K_o + K_mk) * Na_i / (Na_i + K_mNa) / (1 + 0.1245 * exp((-0.1) * V * F / (R * T)) + 0.0353 * exp((-V) * F / (R * T)))
Component sodium_calcium_exchanger_current
  values: K_NaCa = 1000 picoA per picoF, K_sat = 0.1, alpha = 2.5, gamma = 0.35, Km_Ca = 1.38 millimolar, Km_Nai = 87.5 millimolar
  i_NaCa = K_NaCa * (exp(gamma * V * F / (R * T)) * Na_i^3 * Ca_o - exp((gamma - 1) * V * F / (R * T)) * Na_o^3 * Ca_i * alpha) / ((Km_Nai^3 + Na_o^3) * (Km_Ca + Ca_o) * (1 + K_sat * exp((gamma - 1) * V * F / (R * T))))
Component calcium_pump_current
  values: g_pCa = 0.825 picoA per picoF, K_pCa = 0.0005 millimolar
  i_p_Ca = g_pCa * Ca_i / (Ca_i + K_pCa)
Component potassium_pump_current
  values: g_pK = 0.0146 nanoS per picoF
  i_p_K = g_pK * (V - E_K) / (1 + exp((25 - V) / 5.98))
Component calcium_dynamics
  values: Ca_i = 0.0002 millimolar, Ca_o = 2 millimolar, Ca_SR = 0.2 millimolar, g = 1, tau_g = 2 millisecond, a_rel = 0.016464 millimolar per millisecond, b_rel = 0.25 millimolar, c_rel = 0.008232 millimolar per millisecond, K_up = 0.00025 millimolar, V_leak = 8e-05 per millisecond, Vmax_up = 0.000425 millimolar per millisecond, Buf_c = 0.15 millimolar, K_buf_c = 0.001 millimolar, Buf_sr = 10 millimolar, K_buf_sr = 0.3 millimolar, V_sr = 1094 micrometre3
  i_rel = (a_rel * Ca_SR^2 / (b_rel^2 + Ca_SR^2) + c_rel) * d * g
  i_up = Vmax_up / (1 + K_up^2 / Ca_i^2)
  i_leak = V_leak * (Ca_SR - Ca_i)
  g_inf = {1 / (1 + (Ca_i / 0.00035)^6) if Ca_i < 0.00035; otherwise 1 / (1 + (Ca_i / 0.00035)^16)}
  d_g = (g_inf - g) / tau_g
  d(g)/dtime = {0 if g_inf > g and V > -60; otherwise d_g}
  ddt_Ca_i_total = (-(i_CaL + i_b_Ca + i_p_Ca - 2 * i_NaCa)) / (2 * V_c * F) * Cm + i_leak - i_up + i_rel
  ddt_Ca_sr_total = V_c / V_sr * (i_up - (i_rel + i_leak))
  f_JCa_i_free = 1 / (1 + Buf_c * K_buf_c / (Ca_i + K_buf_c)^2)
  f_JCa_sr_free = 1 / (1 + Buf_sr * K_buf_sr / (Ca_SR + K_buf_sr)^2)
  d(Ca_i)/dtime = ddt_Ca_i_total * f_JCa_i_free
  d(Ca_SR)/dtime = ddt_Ca_sr_total * f_JCa_sr_free
Component sodium_dynamics
  values: Na_i = 11.6 millimolar, Na_o = 140 millimolar
  d(Na_i)/dtime = (-(i_Na + i_b_Na + 3 * i_NaK + 3 * i_NaCa)) * Cm / (V_c * F)
Component potassium_dynamics
  values: K_i = 138.3 millimolar, K_o = 5.4 millimolar
  d(K_i)/dtime = (-(i_K1 + i_to + i_Kr + i_Ks + i_p_K + i_Stim - 2 * i_NaK)) * Cm / (V_c * F)